Curated chemical-gene interactions, Comparative Toxicogenomics Database
Organism: Homo sapiens

The compound results in decreased activity of protein:
- CYP1A2, CYP2A6, CYP2C9, CYP2D6, CYP3A4, UGT1A1, UGT2B7 (PMID 22815239)
- MMP9 (PMID 22465218)
- PLA2G2A (PMID 15177302)
- SRD5A2 (PMID 20823678)
- TERT (PMID 17634039)

The compound results in increased expression of mRNA:
- CYP1A1, CYP1A2, UGT1A1, UGT1A9 (PMID 22815239)
- CCNB1, CDK1 (PMID 20518311)
- ABCB1 (PMID 20513373)
- LPL (PMID 15975614)

The compound results in decreased expression of protein:
- MMP7, MMP9, SNAI1, SNAI2, VIM (PMID 23707762)
- BCL2L1, XIAP (PMID 21547680)
- BIRC5 (PMID 26996543)

The compound results in increased expression of protein:
- ABCB1 (PMID 20513373)
- CASP8 (PMID 32420661)
- CDH1 (PMID 23707762)
- FAS (PMID 17634039)

The compound results in increased activity of protein:
- LPL, PPARA (PMID 15975614)
- CASP3 (PMID 21547680)
- CAT (PMID 15161907)

The compound results in decreased expression of mRNA:
- ABL1 (PMID 15498116)
- MMP9 (PMID 22465218)

The compound affects the expression of protein:
- CDH1, PER1 (PMID 32420661)

The compound results in increased secretion of protein:
- NGF, TNF (PMID 20303935)

The compound binds to protein:
- ALB (PMID 19157745)

The compound analog results in decreased activity of protein:
- F10 (PMID 21732671)

The compound results in decreased phosphorylation of protein:
- MAP3K14 (PMID 26996543)

The compound metabolite binds to protein:
- MAPK1 (PMID 22084399)

The compound affects the localization of protein:
- RELA (PMID 26996543)

The compound results in decreased localization of protein:
- RELA (PMID 21547680)

Interactions in context:
- Dichlororibofuranosylbenzimidazole inhibits the reaction [the compound results in increased expression of ABCB1 protein] (PMID 20513373)
- the compound inhibits the reaction [Tetradecanoylphorbol Acetate results in increased phosphorylation of AKT1 protein] (PMID 22465218)
- the compound inhibits the reaction [TNF protein results in increased expression of BCL2 mRNA] (PMID 21420233)
- the compound inhibits the reaction [aluminum maltolate results in increased activity of CASP3 protein] (PMID 37455591)
- the compound inhibits the reaction [aluminum maltolate results in increased activity of CASP8 protein] (PMID 37455591)
- the compound inhibits the reaction [aluminum maltolate results in increased activity of CASP9 protein] (PMID 37455591)
- the compound inhibits the reaction [Mercuric Chloride results in decreased expression of CAT protein] (PMID 20629087)
- lipopolysaccharide, Escherichia coli O111 B4 affects the reaction [the compound affects the expression of CDH1 protein] (PMID 32420661)
- the compound inhibits the reaction [TNF protein results in increased phosphorylation of CHUK protein] (PMID 21420233)
- CTNNB1 protein results in decreased susceptibility to the compound (PMID 23707762)
- the compound inhibits the reaction [Paraquat results in decreased expression of and affects the localization of CTNND1 protein] (PMID 24912632)
- the compound inhibits the reaction [Paraquat results in decreased expression of CTNND1 mRNA alternative form] (PMID 24912632)
- the compound inhibits the reaction [TNF protein results in increased expression of CXCL8 mRNA] (PMID 21420233)
- the compound inhibits the reaction [TNF protein results in increased secretion of CXCL8 protein] (PMID 21420233)
- the compound affects the reaction [lipopolysaccharide, Escherichia coli O111 B4 affects the expression of CXCR4 protein] (PMID 32420661)
- the compound inhibits the reaction [TNF protein results in increased expression of CXCR4 mRNA] (PMID 21420233)
- the compound inhibits the reaction [Methylmercury Compounds results in increased expression of and results in increased phosphorylation of DNM1L protein] (PMID 28071871)
- the compound inhibits the reaction [Methylmercury Compounds results in decreased activity of GSR protein] (PMID 28071871)
- the compound inhibits the reaction [TNF protein results in increased expression of ICAM1 mRNA] (PMID 15161907)
- the compound inhibits the reaction [TNF protein results in increased phosphorylation of IKBKB protein] (PMID 21420233)
- the compound inhibits the reaction [lipopolysaccharide, Escherichia coli O111 B4 results in increased secretion of IL6 protein] (PMID 32420661)
- the compound inhibits the reaction [TNF protein results in increased expression of IL6 mRNA] (PMID 21420233)
- the compound inhibits the reaction [TNF protein results in increased secretion of IL6 protein] (PMID 21420233)
- MK-886 inhibits the reaction [the compound results in increased activity of LPL protein] (PMID 15975614)
- MK-886 inhibits the reaction [the compound results in increased expression of LPL mRNA] (PMID 15975614)
- the compound inhibits the reaction [Tetradecanoylphorbol Acetate results in increased phosphorylation of MAPK1 protein] (PMID 22465218)
- the compound inhibits the reaction [aluminum maltolate results in increased expression of and results in increased activity of MAPK10 protein] (PMID 37455591)
- the compound inhibits the reaction [Tetradecanoylphorbol Acetate results in increased phosphorylation of MAPK3 protein] (PMID 22465218)
- the compound results in decreased expression of and results in decreased secretion of MMP9 protein (PMID 22465218)
- the compound inhibits the reaction [TNF protein affects the localization of and results in increased activity of NFKB1 protein] (PMID 15161907)
- the compound inhibits the reaction [TNF protein results in increased phosphorylation of and results in increased degradation of NFKBIA protein] (PMID 15161907)
- the compound inhibits the reaction [TNF protein results in increased degradation of NFKBIB protein] (PMID 21420233)
- the compound affects the reaction [lipopolysaccharide, Escherichia coli O111 B4 affects the expression of NLRP3 protein] (PMID 32420661)
- the compound affects the reaction [lipopolysaccharide, Escherichia coli O111 B4 affects the expression of PER1 protein] (PMID 32420661)
- MK-886 inhibits the reaction [the compound results in increased activity of PPARA protein] (PMID 15975614)
- the compound inhibits the reaction [TNF protein results in increased expression of PTGS2 mRNA] (PMID 15161907, 21420233)
- the compound inhibits the reaction [TNF protein affects the localization of and results in increased phosphorylation of and results in increased activity of RELA protein] (PMID 15161907)
- the compound inhibits the reaction [TNF protein results in increased abundance of Reactive Oxygen Species] (PMID 15161907)
- the compound inhibits the reaction [TNF protein results in increased expression of VEGFA mRNA] (PMID 21420233)
- the compound inhibits the reaction [TNF protein results in increased expression of XIAP mRNA] (PMID 21420233)
- the compound affects the reaction [lipopolysaccharide, Escherichia coli O111 B4 affects the expression of VIM protein] (PMID 32420661)

Effects on cell and tissue processes:
- the compound inhibits the reaction [Methylmercury Compounds results in increased apoptotic process], in Hep G2 Cells (PMID 28071871)
- the compound results in increased apoptotic process, in Bone Marrow, Cell Line, Tumor (PMID 26996543)
- the compound inhibits the reaction [Methylmercury Compounds results in increased calcium ion import across plasma membrane], in Hep G2 Cells (PMID 28071871)
- the compound inhibits the reaction [lipopolysaccharide, Escherichia coli O111 B4 results in increased cell chemotaxis], in A549 Cells (PMID 32420661)
- the compound inhibits the reaction [lipopolysaccharide, Escherichia coli O111 B4 results in increased cell chemotaxis], in Lung, Cell Line, Tumor (PMID 32420661)
- the compound results in decreased cell motility, in Neuroglia, Cell Line, Tumor (PMID 22465218)
- the compound inhibits the reaction [Methylmercury Compounds results in decreased cell population proliferation], in Hep G2 Cells (PMID 28071871)
- the compound inhibits the reaction [Methylmercury Compounds affects cellular calcium ion homeostasis], in Hep G2 Cells (PMID 28071871)
- the compound inhibits the reaction [lipopolysaccharide, Escherichia coli O111 B4 results in increased cellular metabolic process], in A549 Cells (PMID 32420661)
- the compound inhibits the reaction [lipopolysaccharide, Escherichia coli O111 B4 results in increased cellular metabolic process], in Lung, Cell Line, Tumor (PMID 32420661)
- the compound results in decreased cellular metabolic process, in A549 Cells (PMID 32420661)
- the compound results in decreased cellular metabolic process, in Lung, Cell Line, Tumor (PMID 32420661)
- the compound inhibits the reaction [Methylmercury Compounds results in decreased cytochrome-c oxidase activity], in Hep G2 Cells, Mitochondria (PMID 28071871)
- the compound inhibits the reaction [Tetradecanoylphorbol Acetate results in increased ERK1 and ERK2 cascade], in Neuroglia, Cell Line, Tumor (PMID 22465218)
- the compound results in increased fatty acid transport, in Hep G2 Cells (PMID 22292039)
- the compound inhibits the reaction [Methylmercury Compounds results in decreased glutathione biosynthetic process], in Hep G2 Cells (PMID 28071871)
- the compound inhibits the reaction [Methylmercury Compounds results in decreased glutathione peroxidase activity], in Hep G2 Cells (PMID 28071871)
- the compound inhibits the reaction [Methylmercury Compounds results in decreased glutathione transferase activity], in Hep G2 Cells (PMID 28071871)
- the compound inhibits the reaction [Tetradecanoylphorbol Acetate results in increased I-kappaB kinase/NF-kappaB signaling], in Neuroglia, Cell Line, Tumor (PMID 22465218)
- the compound inhibits the reaction [Tetradecanoylphorbol Acetate results in increased JNK cascade], in Neuroglia, Cell Line, Tumor (PMID 22465218)
- the compound inhibits the reaction [lipopolysaccharide, Escherichia coli O111 B4 results in increased mitochondrial depolarization], in A549 Cells, Mitochondria (PMID 32420661)
- the compound inhibits the reaction [lipopolysaccharide, Escherichia coli O111 B4 results in increased mitochondrial depolarization], in Lung, Cell Line, Tumor (PMID 32420661)
- the compound inhibits the reaction [aluminum maltolate results in increased negative regulation of cell growth], in Cell Line, Tumor (PMID 37455591)
- the compound inhibits the reaction [Methylmercury Compounds results in decreased oxidative phosphorylation], in Hep G2 Cells, Mitochondria (PMID 28071871)
- the compound analog inhibits the reaction [Adenosine Diphosphate results in increased platelet aggregation], in Blood Platelets (PMID 21732671)
- the compound analog inhibits the reaction [Arachidonic Acid results in increased platelet aggregation], in Blood Platelets (PMID 21732671)
- the compound inhibits the reaction [aluminum maltolate results in increased positive regulation of apoptotic process], in Cell Line, Tumor (PMID 37455591)
- the compound inhibits the reaction [Hesperidin results in increased positive regulation of apoptotic process], in HeLa Cells (PMID 24633329)
- the compound inhibits the reaction [aluminum maltolate results in increased positive regulation of neuron apoptotic process], in Cell Line, Tumor (PMID 37455591)
- the compound inhibits the reaction [Tetradecanoylphorbol Acetate results in increased protein kinase B signaling], in Neuroglia, Cell Line, Tumor (PMID 22465218)
- the compound results in increased protein lipidation, in A549 Cells (PMID 32420661)
- the compound results in increased protein lipidation, in Lung, Cell Line, Tumor (PMID 32420661)
- the compound inhibits the reaction [Methylmercury Compounds results in increased reactive oxygen species biosynthetic process], in Hep G2 Cells, Cytosol (PMID 28071871)
- the compound inhibits the reaction [Methylmercury Compounds results in increased reactive oxygen species biosynthetic process], in Hep G2 Cells, Mitochondria (PMID 28071871)
- the compound affects regulation of mitochondrial membrane potential, in Bone Marrow, Cell Line, Tumor (PMID 26996543)
- the compound inhibits the reaction [Methylmercury Compounds affects regulation of mitochondrial membrane potential], in Hep G2 Cells (PMID 28071871)
- the compound inhibits the reaction [lipopolysaccharide, Escherichia coli O111 B4 results in increased wound healing, spreading of cells], in A549 Cells (PMID 32420661)

Compound: mangiferin (MeSH C013592)
